Reaction: Avermectin B1b aglycone + S-Adenosyl-L-methionine <=> Avermectin A1b aglycone + S-Adenosyl-L-homocysteine
KEGG reaction R06479

Equation
Avermectin B1b aglycone + S-Adenosyl-L-methionine <=> Avermectin A1b aglycone + S-Adenosyl-L-homocysteine

Compounds
  S-Adenosyl-L-methionine (C00019, C15H22N6O5S)
  S-Adenosyl-L-homocysteine (C00021, C14H20N6O5S)
  Avermectin B1b aglycone (C11963, C33H46O8)
  Avermectin A1b aglycone (C11964, C34H48O8)

Substrate-product pairs
  S-Adenosyl-L-methionine / S-Adenosyl-L-homocysteine (RC00003)
  Avermectin B1b aglycone / Avermectin A1b aglycone (RC00466)

Pathways
  Biosynthesis of 12-, 14- and 16-membered macrolides (map00522)
  Metabolic pathways (map01100)
  Biosynthesis of secondary metabolites (map01110)

Modules
  Avermectin biosynthesis, 2-methylbutanoyl-CoA/isobutyryl-CoA => 6,8a-Seco-6,8a-deoxy-5-oxoavermectin 1a/1b aglycone => avermectin A1a/B1a/A1b/B1b (M00777)

Enzymes
  (EC 2.1.1.-)

Orthologs
  avermectin B 5-O-methyltransferase (aveD, K14374)

Comment
  C5-O-methyltransferase,AveD
